MNXR193126: reaction in the MetaNetX namespace

Reaction: propane-1,3-diamine + 4-aminobutanal = dehydrospermidine + H2O
Mass and charge balanced.
Compounds:
- propane-1,3-diamine (MNXM350; chebi:57484), C3H12N2, charge 2, SMILES [NH3+]CCC[NH3+]
- 4-aminobutanal (MNXM422; chebi:58264), C4H10NO, charge 1, SMILES [NH3+]CCCC=O
- dehydrospermidine (MNXM4697; chebi:58732), C7H20N3, charge 3, SMILES [NH3+]CCC/C=[NH+]/CCC[NH3+]
- H2O (WATER; mnx:WATER), H2O, charge 0, SMILES [H]O[H]

The same reaction in each source database:
- MetaCyc RXN-21433: (E)-(4-aminobutylidene)(3-aminopropyl)amine + H2O => 4-aminobutanal + propane-1,3-diamine
